Organism: Cryptococcus deneoformans (strain B-3501A) (Cryptococcus neoformans var. neoformans serotype D)

Sub-pathway: L-methionine from S-methyl-5-thio-alpha-D-ribose 1-phosphate
Step 1 of 6: Methylthioribose-1-phosphate isomerase, gene MRI1 (CNBH2610), UniProt P0CN41, EC 5.3.1.23
  5-(methylsulfanyl)-alpha-D-ribose 1-phosphate = 5-(methylsulfanyl)-D-ribulose 1-phosphate [RHEA:19989]
  Location: Cytoplasm. Nucleus
  Function: Catalyzes the interconversion of methylthioribose-1-phosphate (MTR-1-P) into methylthioribulose-1-phosphate (MTRu-1-P).
  Evidence for the pathway: by sequence model
Step 2 of 6: Methylthioribulose-1-phosphate dehydratase, gene MDE1 (CNBL2300), UniProt P0CM15, EC 4.2.1.109
  5-(methylsulfanyl)-D-ribulose 1-phosphate = 5-methylsulfanyl-2,3-dioxopentyl phosphate + H2O [RHEA:15549]
  Cofactors: Zn(2+)
  Location: Cytoplasm
  Function: Catalyzes the dehydration of methylthioribulose-1-phosphate (MTRu-1-P) into 2,3-diketo-5-methylthiopentyl-1-phosphate (DK-MTP-1-P).
  Evidence for the pathway: by sequence model

Pathway: L-methionine biosynthesis via salvage pathway (amino-acid biosynthesis) in Cryptococcus deneoformans (strain B-3501A) (Cryptococcus neoformans var. neoformans serotype D).
